EC 1.14.99.35: thiophene-2-carbonyl-CoA monooxygenase (BRENDA)
Synonyms: dehydrogenase, thiophene-2-carbonyl coenzyme A, thiophene-2-carbonyl-CoA dehydrogenase, thiophene-2-carboxyl-CoA monooxygenase, thiphene-2-carboxyl-CoA hydroxylase
MetaCyc pathways: glycolipid desaturation

Protein in Aquamicrobium defluvii: gen. nov. sp. nov. [Bambauer 1998]
Natural substrates and products in Aquamicrobium defluvii: thiophene-2-carbonyl-CoA + AH2 + O2 -> 5-hydroxythiophene-2-carbonyl-CoA + A + H2O (enzyme is involved in metabolism of thiophene 2-carboxylate) [Bambauer 1998]
Substrates and products in Aquamicrobium defluvii: thiophene-2-carbonyl-CoA + AH2 + O2 -> 5-hydroxythiophene-2-carbonyl-CoA + A + H2O (tetrazolium salts, e.g. thiazolyl blue, iodo-nitro tetrazolium chloride or nitro blue tetrazolium chloride are active as artificial electron acceptor with phenazine ethosulfate as a mediator) [Bambauer 1998]
Metals and ions in Aquamicrobium defluvii: Molybdenum (enzyme contains molybdenum) [Bambauer 1998]
Molecular weight in Aquamicrobium defluvii: 220000 Da (gel filtration) [Bambauer 1998]
pH optimum in Aquamicrobium defluvii: 9 [Bambauer 1998]

References:
[Bambauer 1998] Bambauer, A.; Rainey, F.A.; Stackebrandt, E.; Winter, J. Characterization of Aquamicrobium defluvii gen. nov. sp. nov., a thiophene-2-carboxylate-metabolizing bacterium from activated sludge (1998), Arch. Microbiol., 169, 293-302.